Reaction: ATP + Adenosine 5'-diphosphoramidate <-> ADP + Adenosine 3'-phospho-5'-diphosphoramidate (SABIO-RK)

Campylobacter jejuni: cytidine diphosphoramidate kinase (EC 2.7.1.224), Cj1415c (Q0P8J9). Source: Cytidine Diphosphoramidate Kinase: An Enzyme Required for the Biosynthesis of the O-Methyl Phosphoramidate Modification in the Capsular Polysaccharides of Campylobacter jejuni (PMID 29578334).
  ATP + Adenosine 5'-diphosphoramidate => ADP + Adenosine 3'-phospho-5'-diphosphoramidate